Ligand: Ro-0505124
Type: synthetic organic

Targets:
1. cyclin dependent kinase 4 [CDK4] (inhibitor, inhibition; pIC50 7.7; human)
2. serine/threonine kinase 36 [STK36] (inhibitor, inhibition; human; PMID 16476733)